IL22: pathway-derived functional interactions
Reactome functional interaction network. Organism: Homo sapiens.

IL22 acts on [activation, same complex, shared input] STAT3, TYK2.
IL22 acts on [activation] STAT1, STAT5A.
IL22 inhibits (-) [inhibition, same complex, shared input] IL22RA1, JAK1.
IL22 is functionally linked, without direction, to [same complex, same reaction, shared input] IL22RA2.
IL22 is functionally linked, without direction, to [same complex, shared input] IL10RA, IL10RB, JAK2, PTPN11.
IL22 is functionally linked, without direction, to [same reaction] IL10, NPM1.